MNXR164677: reaction in the MetaNetX namespace

Reaction: rifamycin O (MNXM1363977) + 2 an oxidized ferredoxin [iron-sulfur] cluster (MNXM178) + 2 H2O (WATER) = 2 a reduced ferredoxin [iron-sulfur] cluster (MNXM169) + 2 H(+) (MNXM1) + O2 (MNXM735438) + Rifamycin L (MNXM819256)
Mass and charge balanced.
Compounds:
- rifamycin O (MNXM1363977; chebi:16324), C39H47NO14, charge 0, SMILES CO[C@H]1/C=C/O[C@@]2(C)OC3=C(C)C(O)=C4C(=O)C(=CC5(OCC(=O)O5)C4=C3C2=O)NC(=O)/C(C)=C\C=C\[C@H](C)[C@H](O)[C@@H](C)[C@@H](O)[C@@H](C)[C@H](OC(C)=O)[C@@H]1C
- an oxidized ferredoxin [iron-sulfur] cluster (MNXM178; metacycM:Oxidized-ferredoxins), Fe2S2*8, charge 2, SMILES [*][*][Fe+3]1([*][*])[S-2][Fe+3]([*][*])([*][*])[S-2]1
- H2O (WATER; mnx:WATER), H2O, charge 0, SMILES [H]O[H]
- a reduced ferredoxin [iron-sulfur] cluster (MNXM169; metacycM:Reduced-ferredoxins), Fe2S2*8, charge 1, SMILES [*][*][Fe+2]1([*][*])[S-2][Fe+3]([*][*])([*][*])[S-2]1
- H(+) (MNXM1; mnx:PROTON), H, charge 1, SMILES [H+]
- O2 (MNXM735438; chebi:15379), O2, charge 0, SMILES O=O
- Rifamycin L (MNXM819256; chebi:224235), C39H49NO14, charge 0, SMILES CO[C@H]1/C=C/O[C@@]2(C)OC3=C(C)C(O)=C4C(O)=C(C=C(OC(=O)CO)C4=C3C2=O)NC(=O)/C(C)=C\C=C\[C@H](C)[C@H](O)[C@@H](C)[C@@H](O)[C@@H](C)[C@H](OC(C)=O)[C@@H]1C
EC numbers: 1.14.19

The same reaction in each source database:
- MetaCyc RXN-20245: rifamycin L + dioxygen + 2 a reduced ferredoxin [iron-sulfur] cluster + 2 H+ => rifamycin O + 2 H2O + 2 an oxidized ferredoxin [iron-sulfur] cluster
